LPS lipid A biosynthesis in Listeria monocytogenes serotype 4b (strain F2365)

Class: Bacterial outer membrane biogenesis

Member: Bifunctional protein GlmU, gene glmU (LMOf2365_0209), UniProt Q724L5, EC 2.7.7.23, 2.3.1.157
  alpha-D-glucosamine 1-phosphate + acetyl-CoA = N-acetyl-alpha-D-glucosamine 1-phosphate + CoA + H(+) [RHEA:13725]
  N-acetyl-alpha-D-glucosamine 1-phosphate + UTP + H(+) = UDP-N-acetyl-alpha-D-glucosamine + diphosphate [RHEA:13509]
  Cofactors: Mg(2+)
  Location: Cytoplasm
  Function: Catalyzes the last two sequential reactions in the de novo biosynthetic pathway for UDP-N-acetylglucosamine (UDP-GlcNAc). The C-terminal domain catalyzes the transfer of acetyl group from acetyl coenzyme A to glucosamine-1-phosphate (GlcN-1-P) to produce N-acetylglucosamine-1-phosphate (GlcNAc-1-P), which is converted into UDP-GlcNAc by the transfer of uridine 5-monophosphate (from uridine 5-triphosphate), a reaction catalyzed by the N-terminal domain.
  Evidence for the pathway: by sequence model
